A KEGG ortholog group

[Functional classification]
KEGG Orthology (KO) > Brite Hierarchies > Protein families: genetic information processing > Transcription factors
KEGG Orthology (KO) > Brite Hierarchies > Protein families: genetic information processing > Ubiquitin system
Transcription factors > Eukaryotic type > Zinc finger > Cys2His2 BTB-ZF factors
Ubiquitin system > Ubiquitin ligases (E3) > Multi subunit Ring-finger type E3 > Cul3 complex > Adoptor and target recognizing subunit (BTB)

The ortholog described above: zinc finger and BTB domain-containing protein 41
KEGG ortholog K10513
Symbol: ZBTB41

[Genes in model organisms]
Homo sapiens (human): ZBTB41
Mus musculus (house mouse): Zbtb41
Rattus norvegicus (rat): Zbtb41
Danio rerio (zebrafish): zbtb41

[References]
Zhou L et al. Identification of molecular target genes and key pathways in hepatocellular carcinoma by bioinformatics analysis. Onco Targets Ther 11:1861-1869 (2018) PMID:29670361
